Organism: Thermosulfidibacter takaii (strain DSM 17441 / JCM 13301 / NBRC 103674 / ABI70S6)

Sub-pathway: isocitrate from oxaloacetate
Step 1 of 2: Citrate synthase, gene gltA, UniProt A0A0S3QTD0, EC 2.3.3.16
  oxaloacetate + acetyl-CoA + H2O <=> citrate + CoA + H(+) [RHEA:16845] PMID:29420286
  Evidence for the pathway: experimental (PMID:29420286)

Pathway: tricarboxylic acid cycle (carbohydrate metabolism) in Thermosulfidibacter takaii (strain DSM 17441 / JCM 13301 / NBRC 103674 / ABI70S6).
